Galantamine
Danio rerio, Comparative Toxicogenomics Database, MeSH D005702

Galantamine results in increased expression of mRNA:
- hspb11, pdlim3b (PMID 22205996)

Interactions in context:
- tricaine inhibits the reaction [Galantamine results in increased expression of HSPB11 mRNA] (PMID 27029555)

Effects on cell and tissue processes:
- Galantamine inhibits the reaction [O,O-diethyl O-3,5,6-trichloro-2-pyridyl phosphate results in increased head development], in Head (PMID 27655295)
- Galantamine results in decreased muscle structure development, in Embryonic Structures (PMID 27029555)
